# SERPINA1
Type: protein
Organism: Homo sapiens
Identifier: P01009
Protein name: Alpha-1-antitrypsin

Curated causal relations that act on it:
1. LMAN2 (Vesicular integral-membrane protein VIP36) stabilizes SERPINA1 by binding.
  Evidence (PMID 20477988; Homo sapiens): Identification of α1‐antitrypsin as interaction partner of VIP36. The complex formed by VIP36 and alpha1-AT in the Golgi recycled back to the ER. The combined data are most consistent with a function of VIP36 in post-ER quality control of alpha1-AT. We propose that VIP36 acts in post‐ER quality control in the Golgi by binding incompletely folded α1‐AT, which inadvertently escaped ER quality control, and by recycling it back to the ER for an additional round of quality control.